Reaction: L-Tyrosine + H2O2 <-> 2 H2O + Oxidized donor (SABIO-RK)
MetaNetX Reaction: MNXR133416

Armoracia rusticana: peroxidase (EC 1.11.1.7), PRXC1C (P15233), PRXC1B (P15232). Source: Stereospecificity of horseradish peroxidase (PMID 15653431).
  - H2O2 + L-Tyrosine => H2O + Oxidized donor